A mathematical model

Component V
  values: V = 1 millivolt
  d(V)/dtime = (-(i_Na + i_K + i_Ca + i_KCa + i_L + i_synE + i_synI)) / C
Component i_Na
  i_Na = g_Na * m^3 * h * 1 / 1000 * (V - E_Na)
Component i_Na_m_gate
  values: m = 1
  d(m)/dtime = ((1 + exp((-(V + 43.8)) / 6))^(-1) - m) / (0.252 / cosh((V + 43.8) / 14))
Component i_Na_h_gate
  values: h = 1
  d(h)/dtime = ((1 + exp((V + 67.5) / 10.8))^(-1) - h) / (8.456 / cosh((V + 67.5) / 12.8))
Component i_K
  i_K = g_K * m^4 * 1 / 1000 * (V - E_K)
Component i_K_m_gate
  values: m = 1
  d(m)/dtime = a - (a + b) * m
  a = 0.001 * (V + 44) / (1 - exp((-(V + 44)) / 5))
  b = 0.17 * exp((-(V + 49)) / 40)
Component i_Ca
  i_Ca = g_Ca * m * h * 1 / 1000 * (V - E_Ca)
Component i_Ca_m_gate
  values: m = 1
  d(m)/dtime = ((1 + exp((-(V + 27.4)) / 5.7))^(-1) - m) / 0.5
Component i_Ca_h_gate
  values: h = 1
  d(h)/dtime = ((1 + exp((V + 52.4) / 5.2))^(-1) - h) / 18
Component i_KCa
  i_KCa = g_KCa * m^2 * 1 / 1000 * (V - E_K)
Component i_KCa_m_gate
  values: m = 1, kappa = 8
  d(m)/dtime = (125000000 * Ca^2 - (125000000 * Ca^2 + 2.5) * m) / (1000 * kappa)
Component i_L
  i_L = g_L * 1 / 1000 * (V - E_L)
Component i_synE
  i_synE = g_synE * 1 / 1000 * (V - E_synE)
Component i_synI
  i_synI = g_synI * 1 / 1000 * (V - E_synI)
Component Ca
  values: Ca = 5e-05 millimolar
  d(Ca)/dtime = (-2.072e-05) * (Ca + 0.001) / (Ca + 0.031) * i_Ca + (5e-05 - Ca) / 500
Component s_i
  values: s_i = 1, tau_I = 15 millisecond
  d(s_i)/dtime = (-s_i) / tau_I
Component model_parameters
  values: C = 36000 nanoF, E_Na = 55 millivolt, E_K = -94 millivolt, E_L = 1 millivolt, E_synE = -10 millivolt, E_synI = -75 millivolt, g_K = 250 nanoS, g_Na = 400 nanoS, g_Ca = 0.05 nanoS, g_KCa = 3.5 nanoS, g_L = 6 nanoS
  g_synE = 0.7 + 0.034 * S1
  g_synI = 0.145 * S3 + 0.4 * S4
  E_Ca = 13.27 * log10(4 / Ca)

This is Spatial and functional architecture of the mammalian brain stem respiratory network: a hierarchy of three oscillatory mechanisms (CellML model, repository biosimulations/biosimulations-physiome).

Publication: PMID 17913982

This CellML model represents an early-inspiratory (early-I) neuron. It forms part of the brain stem respiratory network computational model described by Smith et al. 2007, and modified by Dr Carlo Laing.
Abstract: Mammalian central pattern generators (CPGs) producing rhythmic movements exhibit extremely robust and flexible behavior. Network architectures that enable these features are not well understood. Here we studied organization of the brain stem respiratory CPG. By sequential rostral to caudal transections through the pontine-medullary respiratory network within an in situ perfused rat brain stem-spinal cord preparation, we showed that network dynamics reorganized and new rhythmogenic mechanisms emerged. The normal three-phase respiratory rhythm transformed to a two-phase and then to a one-phase rhythm as the network was reduced. Expression of the three-phase rhythm required the presence of the pons, generation of the two-phase rhythm depended on the integrity of Botzinger and pre-Botzinger complexes and interactions between them, and the one-phase rhythm was generated within the pre-Botzinger complex. Transformation from the three-phase to a two-phase pattern also occurred in intact preparations when chloride-mediated synaptic inhibition was reduced. In contrast to the three-phase and two-phase rhythms, the one-phase rhythm was abolished by blockade of persistent sodium current (I(NaP)). A model of the respiratory network was developed to reproduce and explain these observations. The model incorporated interacting populations of respiratory neurons within spatially organized brain stem compartments. Our simulations reproduced the respiratory patterns recorded from intact and sequentially reduced preparations. Our results suggest that the three-phase and two-phase rhythms involve inhibitory network interactions, whereas the one-phase rhythm depends on I(NaP). We conclude that the respiratory network has rhythmogenic capabilities at multiple levels of network organization, allowing expression of motor patterns specific for various physiological and pathophysiological respiratory behaviors.
The original paper reference is cited below:
Spatial and functional architecture of the mammalian brain stem respiratory network: a hierarchy of three oscillatory mechanisms, Smith JC, Abdala AP, Koizumi H, Rybak IA, Paton JF, 2007, Journal of Neurophysiology, 98, 3370-3387. PubMed ID: 17913982.